KiMoSys model: Lactis glycolysis chemostat

Annotated as: KEGG soz00010, KEGG soz00620

Compartments: Intracellular (size 0.01); Extracellular (size 1)

Species
- G6P [Intracellular]: symbol species_1; initial 0; CHEBI:21008; CHEBI:15946
- FBP [Intracellular]: symbol species_2; initial 4.96535e-06; CHEBI:28013
- triose-P [Intracellular]: symbol species_3; initial 0; CHEBI:29052; CHEBI:16108
- BPG [Intracellular]: symbol species_4; initial 0; CHEBI:16001
- PEP pool [Intracellular]: symbol species_5; initial 0.00177296; CHEBI:18021; CHEBI:17050; CHEBI:25405
- pyruvate [Intracellular]: symbol species_6; initial 0; CHEBI:15361
- Pi intra [Intracellular]: symbol species_7; initial 20.0119; CHEBI:18367
- ADP [Intracellular]: symbol species_8; initial 6.40762; CHEBI:16761
- ATP [Intracellular]: symbol species_9; initial 8.99982; CHEBI:15422
- NAD [Intracellular]: symbol species_10; initial 0.254709; CHEBI:15846
- NADH [Intracellular]: symbol species_11; initial 0; CHEBI:16908
- lactate [Extracellular]: symbol species_12; initial 0.00214776; CHEBI:24996
- Pi extra [Extracellular]: symbol species_13; initial 0; CHEBI:18367
- mixed acids [Extracellular]: symbol species_14; initial 0; CHEBI:16236; CHEBI:30751; CHEBI:30089; CHEBI:15351
- Glucose [Extracellular]: symbol species_15; initial 1; CHEBI:17234

Reactions
1. pfk: G6P [Intracellular] + ATP [Intracellular] => FBP [Intracellular] + ADP [Intracellular]
   rate = compartment_1 * function_1(Vmax, species_1, KmS1, species_9, KmS2, species_2, KmP1, species_8, KmP2)
   with Vmax = 20.1788, KmS1 = 0.435043, KmS2 = 1.24214, KmP1 = 57.9978, KmP2 = 0.0300039
2. fba: FBP [Intracellular] <=> 2 triose-P [Intracellular]
   rate = compartment_1 * function_2(Vmax, species_2, KmS1, Keq, KmP1, species_3, species_3)
   with Vmax = 2.64502, KmS1 = 1.69961, Keq = 0.056, KmP1 = 17.6344
3. fbpase: FBP [Intracellular] => G6P [Intracellular] + Pi intra [Intracellular]
   rate = compartment_1 * function_3(Vmax, species_2, KmS1, species_1, KmP1, species_7, KmP2)
   with Vmax = 183.348, KmS1 = 48.7658, KmP1 = 0.0147529, KmP2 = 10.8927
4. gapdh: triose-P [Intracellular] + NAD [Intracellular] + Pi intra [Intracellular] <=> BPG [Intracellular] + NADH [Intracellular]
   rate = compartment_1 * function_4(Vmax, species_3, KmS1, species_10, KmS2, species_7, KmS3, Keq, KmP1, KmP2, species_4, species_11)
   with Vmax = 37.1894, KmS1 = 0.080501, KmS2 = 1.71631, KmS3 = 2.01006, Keq = 0.0007, KmP1 = 0.00500025, KmP2 = 0.0565221
5. eno: BPG [Intracellular] + ADP [Intracellular] <=> PEP pool [Intracellular] + ATP [Intracellular]
   rate = compartment_1 * function_5(Vmax, species_4, KmS1, species_8, KmS2, Keq, KmP1, KmP2, species_5, species_9)
   with Vmax = 5.96394, KmS1 = 0.0184256, KmS2 = 0.02, Keq = 27.55, KmP1 = 0.0598516, KmP2 = 1.71656
6. pyk: PEP pool [Intracellular] + ADP [Intracellular] => pyruvate [Intracellular] + ATP [Intracellular]
   modifiers: Pi intra [Intracellular] (lowers the rate), FBP [Intracellular] (raises the rate)
   rate = compartment_1 * function_6(KmMm, n, species_7, species_2, KmMp, Vmax, species_5, KmS1, species_8, KmS2, species_6, KmP1, species_9, KmP2)
   with KmMm = 12.3101, n = 3, KmMp = 0.732078, Vmax = 28.4132, KmS1 = 0.0957467, KmS2 = 8.06159, KmP1 = 80.2894, KmP2 = 13.267
7. ldh: pyruvate [Intracellular] + NADH [Intracellular] => lactate [Extracellular] + NAD [Intracellular]
   modifiers: FBP [Intracellular] (raises the rate), Pi intra [Intracellular] (lowers the rate)
   rate = function_7(species_2, species_7, Km_FBPPi, Vmax, species_6, KmS1, species_11, KmS2, species_12, KmP1, species_10, KmP2)
   with Km_FBPPi = 0.00020138, Vmax = 996.558, KmS1 = 0.664325, KmS2 = 0.020014, KmP1 = 99.8592, KmP2 = 21.7749
8. atpase: ATP [Intracellular] => ADP [Intracellular] + Pi intra [Intracellular]
   rate = compartment_1 * function_8(Vmax, species_9, KmS1, n)
   with Vmax = 0.0124696, KmS1 = 4.65629, n = 3
9. Pi transport: Pi extra [Extracellular] + ATP [Intracellular] => 2 Pi intra [Intracellular] + ADP [Intracellular]
   modifier: Pi intra [Intracellular]
   rate = function_9(Ki, species_7, Vmax, species_13, KmS1, species_9, KmS2, species_8, KmP1, species_7, KmP2, species_7)
   with Ki = 0.885733, Vmax = 1.91757, KmS1 = 8.91361, KmS2 = 5.84632, KmP1 = 90.6089, KmP2 = 0.205858
10. mab: 2 pyruvate [Intracellular] + 2 NADH [Intracellular] + ADP [Intracellular] + Pi intra [Intracellular] => 2 mixed acids [Extracellular] + 2 NAD [Intracellular] + ATP [Intracellular]
   modifier: triose-P [Intracellular] (lowers the rate)
   rate = function_10(Km_trioseP, n, species_3, Vmax, species_6, Km_pyruvate, species_11, Km_NADH, species_8, Km_ADP, species_7, Km_Pi, species_14, Km_mixedacid, species_10, Km_NAD, species_9, Km_ATP)
   with Km_trioseP = 0.000636807, n = 3, Vmax = 1.98963, Km_pyruvate = 0.512794, Km_NADH = 0.595578, Km_ADP = 0.0010005, Km_Pi = 98.5706, Km_mixedacid = 34.4637, Km_NAD = 0.0366518, Km_ATP = 97.0156
11. pts: Glucose [Extracellular] + PEP pool [Intracellular] => G6P [Intracellular] + pyruvate [Intracellular]
   modifiers: FBP [Intracellular] (lowers the rate), Pi intra [Intracellular] (raises the rate)
   rate = function_11(KmMm, species_2, species_7, KmMp, Vmax, species_15, KmS1, species_5, KmS2, species_1, KmP1, species_6, KmP2)
   with KmMm = 30.1418, KmMp = 1.0273, Vmax = 0.22786, KmS1 = 0.149998, KmS2 = 0.0215991, KmP1 = 99.0911, KmP2 = 67.0551

Functions
- function_3(Vmax, S1, KmS1, P1, KmP1, P2, KmP2) = Vmax * S1 / KmS1 / (S1 / KmS1 + (1 + P1 / KmP1) * (1 + P2 / KmP2))
- function_11(KmMm, Mm, Mp, KmMp, Vmax, S1, KmS1, S2, KmS2, P1, KmP1, P2, KmP2) = KmMm / (KmMm + Mm) * Mp / (KmMp + Mp) * Vmax * S1 / KmS1 * S2 / KmS2 / ((1 + S1 / KmS1) * (1 + S2 / KmS2) + (1 + P1 / KmP1) * (1 + P2 / KmP2) - 1)
- function_6(KmMm, n, Mm, Mp, KmMp, Vmax, S1, KmS1, S2, KmS2, P1, KmP1, P2, KmP2) = KmMm^n / (KmMm^n + Mm^n) * Mp / (KmMp + Mp) * Vmax * S1 / KmS1 * S2 / KmS2 / ((1 + S1 / KmS1) * (1 + S2 / KmS2) + (1 + P1 / KmP1) * (1 + P2 / KmP2) - 1)
- function_1(Vmax, S1, KmS1, S2, KmS2, P1, KmP1, P2, KmP2) = Vmax * S1 / KmS1 * S2 / KmS2 / ((1 + S1 / KmS1) * (1 + S2 / KmS2) + (1 + P1 / KmP1) * (1 + P2 / KmP2) - 1)
- function_8(Vmax, S1, KmS1, n) = Vmax * (S1 / KmS1)^n / (1 + (S1 / KmS1)^n)
- function_7(FBP, Pi, Km_FBPPi, Vmax, S1, KmS1, S2, KmS2, P1, KmP1, P2, KmP2) = FBP / Pi / (FBP / Pi + Km_FBPPi) * Vmax * S1 / KmS1 * S2 / KmS2 / ((1 + S1 / KmS1) * (1 + S2 / KmS2) + (1 + P1 / KmP1) * (1 + P2 / KmP2) - 1)
- function_10(Km_trioseP, n, trioseP, Vmax, pyruvate, Km_pyruvate, NADH, Km_NADH, ADP, Km_ADP, Pi, Km_Pi, mixedacid, Km_mixedacid, NAD, Km_NAD, ATP, Km_ATP) = Km_trioseP^n / (Km_trioseP^n + trioseP^n) * Vmax * (pyruvate / Km_pyruvate)^2 * (NADH / Km_NADH)^2 * ADP / Km_ADP * Pi / Km_Pi / ((1 + pyruvate / Km_pyruvate + (pyruvate / Km_pyruvate)^2) * (1 + NADH / Km_NADH + (NADH / Km_NADH)^2) * (1 + ADP / Km_ADP) * (1 + Pi / Km_Pi) + (1 + mixedacid / Km_mixedacid + (mixedacid / Km_mixedacid)^2) * (1 + NAD / Km_NAD + (NAD / Km_NAD)^2) * (1 + ATP / Km_ATP) - 1)
- function_9(Ki, I, Vmax, S1, KmS1, S2, KmS2, P1, KmP1, P2, KmP2, P3) = Ki / (Ki + I) * Vmax * S1 / KmS1 * S2 / KmS2 / ((1 + S1 / KmS1) * (1 + S2 / KmS2) + (1 + P1 / KmP1) * (1 + P2 / KmP2 + (P3 / KmP2)^2) - 1)
- function_2(Vmax, S1, KmS1, Keq, KmP1, P1, P2) = (Vmax * S1 / KmS1 - Vmax / Keq * KmP1 * KmP1 / KmS1 * P1 / KmP1 * P2 / KmP1) / (1 + S1 / KmS1 + P1 / KmP1 + (P1 / KmP1)^2)
- function_4(Vmax, S1, KmS1, S2, KmS2, S3, KmS3, Keq, KmP1, KmP2, P1, P2) = (Vmax * S1 / KmS1 * S2 / KmS2 * S3 / KmS3 - Vmax / Keq * KmP1 * KmP2 / (KmS1 * KmS2 * KmS3) * P1 / KmP1 * P2 / KmP2) / ((1 + S1 / KmS1) * (1 + S2 / KmS2) * (1 + S3 / KmS3) + (1 + P1 / KmP1) * (1 + P2 / KmP2) - 1)
- function_5(Vmax, S1, KmS1, S2, KmS2, Keq, KmP1, KmP2, P1, P2) = (Vmax * S1 / KmS1 * S2 / KmS2 - Vmax / Keq * KmP1 * KmP2 / (KmS1 * KmS2) * P1 / KmP1 * P2 / KmP2) / ((1 + S1 / KmS1) * (1 + S2 / KmS2) + (1 + P1 / KmP1) * (1 + P2 / KmP2) - 1)